Organism: Mus musculus

Ligands in cell-cell communication lists:
1. A0A0R4J001: listed by OmniPath ligrecextra; inhibition
2. B1ASC1: listed by OmniPath ligrecextra; stimulation
3. Cer1 (Cerberus): listed by OmniPath ligrecextra; inhibition
4. Dkk1 (Dickkopf-related protein 1): listed by OmniPath ligrecextra; inhibition; PMID 11448771, 17804805, 22807036
5. Dkk2 (Dickkopf-related protein 2): listed by OmniPath ligrecextra; inhibition
6. Dkk4 (Dickkopf-related protein 4): listed by OmniPath ligrecextra; inhibition
7. Draxin (Draxin): listed by OmniPath ligrecextra; inhibition
8. Frzb (Secreted frizzled-related protein 3): listed by OmniPath ligrecextra; inhibition
9. Igfbp4 (Insulin-like growth factor-binding protein 4): listed by OmniPath ligrecextra; inhibition
10. Notum (Palmitoleoyl-protein carboxylesterase NOTUM): listed by OmniPath ligrecextra; inhibition
11. Porcn (Protein-serine O-palmitoleoyltransferase porcupine): listed by OmniPath ligrecextra; stimulation; PMID 10866835
12. Rspo2 (R-spondin-2): listed by OmniPath ligrecextra; stimulation
13. Rspo3 (R-spondin-3): listed by OmniPath ligrecextra; stimulation
14. Rspo4 (R-spondin-4): listed by OmniPath ligrecextra; stimulation
15. Serpinf1 (Pigment epithelium-derived factor): listed by OmniPath ligrecextra; inhibition
16. Sfrp1 (Secreted frizzled-related protein 1): listed by OmniPath ligrecextra; inhibition
17. Sfrp2 (Secreted frizzled-related protein 2): listed by OmniPath ligrecextra; inhibition
18. Sfrp4 (Secreted frizzled-related sequence protein 4): listed by OmniPath ligrecextra; inhibition
19. Sost (Sclerostin): listed by OmniPath ligrecextra; inhibition
20. Sostdc1 (Sclerostin domain-containing protein 1): listed by OmniPath ligrecextra; inhibition
21. Wif1 (Wnt inhibitory factor 1): listed by OmniPath ligrecextra; inhibition

Receptor: Wnt7b
Protein name: Protein Wnt-7b